Redox-signalling pathways involved in oocyte maturation during follicular phase
The Positive Roles for Reactive Oxygen Species in Human Reproduction; Implications for the Therapeutic Application of Antioxidants. Emma M. Pyneandee, et al. Antioxidants (Basel). 2026 Jun;15(6). PMC13295414, F2

Redox-signalling pathways involved in oocyte maturation during follicular phase. Step 1. The gonadotrophin surge that characterises the end of follicular phase triggers NOX enzymes in the granulosa and thecal cells to produce ROS. Step 2. The increase in energy demand of the developing follicle results in an increase in mitochondrial activity with an increase in electron leakage and, as a result, the further generation of ROS. Step 3. At this point, ROS acts as part of a negative feedback loop by activating AMPK, a marker of adequate energy production. Physiological levels of ROS maintain the level of activated AMPK and promote mitochondrial activity. Activated AMPKstimulates PDE3A (phosphodiesterase 3A) activity, facilitating the reduced generation and accelerated breakdown of cAMP and cGMP. This leads to the activation of maturation-promoting factor, triggering the resumption of meiosis. Conversely, a depleting pool of available ROS decreases AMPK signalling, triggering the apoptotic pathway and cell death. Step 4. ROS mediates the activation of EGFR and thereby modulates the calpain-2 pathway, partly responsible for cumulus mucification and expansion. (This figure was created in BioRender. Pyneandee, E. (2026) https://BioRender.com/orf6chz)

Candidate Homo sapiens genes, from OCR of the figure and alias matching: BRD2, CGA, FSHB, LHB, ATP8A2, PRKAA1, PRKAA2, PRKAB1, PRKAB2, PRKAG1, PRKAG2, PRKAG3, PDE3A, DECR1, CYBA, CYBB, DUOX1, DUOX2, NCF1, NCF2, NCF4, NOX1, NOX3, NOX4, NOX5, RAC1, EGFR, CAMP
